Proposed two-step pathway for the synthesis of glucosylglycerate in M
Characterization of the Biosynthetic Pathway of Glucosylglycerate in the Archaeon Methanococcoides burtonii. Joana Costa, et al. J Bacteriol. 2006 Feb;188(3):1022-1030. PMC1347341, F3

Proposed two-step pathway for the synthesis of glucosylglycerate in M. burtonii.

Candidate Homo sapiens genes, from OCR of the figure and alias matching: OFCC1
